hydrogen to dimethyl sulfoxide electron transfer

Organism: Escherichia coli K-12 MG1655
Source: EcoCyc 27.1

Steps:
1. H+ [in] + a menaquinone + H2 [out] => H+ [out] + a menaquinol (EC 1.12.5.1; RXN0-7399; location: inner membrane (sensu Gram-negative Bacteria))
   enzyme: hydrogen:menaquinone oxidoreductase, encoded by hybA (b2996) + hybB (b2995) + hybO (b2997) + hybC (b2994); cofactors: an iron-sulfur cluster, NiFe(CO)(CN)2 cofactor; inhibited by N-bromosuccinimide, Co2+, Cu2+; evidence: experimental, PMID 3516690, 25368299. Note: Represents vectorial proton transfer coupled to the reduction of H(2).
2. a menaquinol + dimethyl sulfoxide [out] => a menaquinone + dimethyl sulfide [out] + H2O [out] (EC 1.8.5.3; DIMESULFREDUCT-RXN; location: inner membrane (sensu Gram-negative Bacteria))
   enzyme: dimethyl sulfoxide reductase, encoded by dmsC (b0896) + dmsB (b0895) + dmsA (b0894); cofactors: [4Fe-4S] iron-sulfur cluster, bis(guanylyl molybdopterin cofactor); activated by Fe2+; Km chlorate 7750 µM, L-methionine S-oxide 470 µM, tetrahydrothiophene 1-oxide 600 µM, 4-picoline N-oxide 1000 µM, nicotinamide N-oxide 500 µM, dimethyl sulfoxide 180 µM; kcat dimethyl sulfoxide 79.9 /s; evidence: experimental, PMID 3280546, 1917829

Genes (7): hybA, hybB, hybO, hybC, dmsC, dmsB, dmsA

Identifier: PWY0-1577
Synonyms: hydrogen to DMSO electron transfer
Pathway class: Anaerobic Respiration; Electron Transfer
Evidence: experimental
References: PMID 2989249, 2204318

Summary:
In the respiratory chain fromed by hydrogenase and dimethylsulfoxide (DMSO) reductase the transfer of electrons from hydrogen to DMSO is coupled to the generation of a proton motive force across the cytoplasmic membrane. Electron flow from H(2) to DMSO results in the formation of a proton gradient in whole cells and membrane vesicles of E. coli HB101; proton translocation is blocked by the uncoupler carbonyl cyanide p-trifluoromethoxyphenylhydrazone (CCPP) and by the quinone analog 2-n-heptyl-4-hydroxy-quinoline-N-oxide (HOQNO) [PMID 2989249].

E. coli K-12 contains two membrane bound, H(2) uptake hydrogenases - hydrogenase 2 (shown in this pathway) and hydrogenase 1. Hydrogenase 2 is a standard O2 sensitive hydrogenase and is the major hydrogenase during anaerobic respiration with hydrogen and fumarate [PMID 3905769, 11506918] while hydrogenase 1 is an O2 tolerant hydrogenase whose physiological function is not yet clearly defined (see for example [PMID 24715724, 23260654].

Hydrogenase 2 is presumed to be an energy conserving enzyme (see [PMID 9230919]). H2-dependent reduction of the quinol analogs, menadione and ubiquinone-1, in E. coli spheroplasts is coupled to a protonophore-sensitive, proton translocation with H+/2e- stoichiometry of approx. 2 [PMID 6249272]. 

DMSO reductase functions under anaerobic conditions and in the absence of nitrate (a preferred electron acceptor) [PMID 2544558]. DMSO reductase does not contribute to proton potential [PMID 9063459] (and see review by [PMID 18930017]). Menaquinone is the major redox mediator during anaerobic respiration with DMSO as the electron acceptor and H(2) as the electron donor [PMID 2204318, 1444716].
